Zinc
Mesocricetus auratus, Comparative Toxicogenomics Database, MeSH D015032

Effects on cell and tissue processes:
- MTF1 protein affects the reaction [Zinc affects cellular response to zinc ion], in Kidney, Cell Line (PMID 8108390)
- Zinc affects cellular response to zinc ion, in Kidney, Cell Line (PMID 8108390)
